Curated chemical-gene interactions, Comparative Toxicogenomics Database
Organism: Homo sapiens

The compound results in decreased activity of protein:
- GLS (PMID 19428935)

The compound results in decreased expression of protein:
- GLS (PMID 19428935)

Compound: benzenearsonic acid (MeSH C020979)
